SynGO synapse annotation of Nrn1
GO-CAM causal activity model. Organism: Mus musculus.
Rationale: Neuritin is a small extracellular protein anchored to the cell surface via a glycosyl-phosphoinositide anchor (GPI). Fig. 1: Neuritin significantly increased the frequency of mEPSCs in a concentration- and time-dependent manner." Incubation of mPFC slices with neuritin increased the mEPSC frequency in pyramidal neurons in mPFC layers II/III from cortical slices. No significant effect on mEPSC amplitude was observed. Glutamate concentrations in the ACSF assayed by HPLC, were elevated by neuritin. Fig. 2-3: "Neuritin Increased mEPSC Frequency and Glutamate Release in Pyramidal Neurons Through Activation of IR-Mediated ERK1/2 Pathway." Inhibition of the insulin receptor (IR) with HNMPA (Fig. 2A-B) or MERK/ERK signaling (U0126, Fig. 3B-C) attenuated the effect of neuritin on mEPSC frequency and glutamate release, where as insulin mimicked the effects of neuritin (Fig. 2C-D). Western blot analysis of mPFC slices showed neuritin increased p-ERK1 and p-ERK2 levels (Fig. 3A). Fig. 4-5: "Neuritin Increased Synaptic Transmission in Pyramidal Neurons in the mPFC via T-Type Calcium Channels" Treatment of mPFC slices with the T-type VGCC blockers (NiCl2, 100 μM or mibefradil, 10 μM) reduced the effects of neuritin. Nifedipine (L-type VGCCs) had no effect on the action of neuritin. T-type VGCC current (IT-type VGCC) was significantly increased in pyramidal neurons following neuritin treatment (Fig. 5B). Neuritin-induced potentiation was blocked by IR- or MEK/ERK inhibition. "Neuritin Increased T-Type VGCC Activity by Promoting CaV3.3 Surface Expression" neuritin selectively increased the synaptic membrane expression of CaV3.3 (Fig. 6B-C). This effect was block upon inhibition of the IR or MEK/ERK signaling. Treatment with brefeldin A showed neuritin increased glutamate release by promoting T-type VGCC trafficking to the membrane (Fig. 8). Fig. 9: "AAV9-Mediated Neuritin Knockdown Reduces Synaptic Transmission in mPFC Pyramidal Neurons" Knockdown of neuritin decreased mEPSC frequency and reduced IT-type VGCC amplitudes compared to control neurons. "These results indicate that neuritin is necessary for maintaining synaptic transmission under physiological conditions and that a Ca2+-dependent mechanism is involved.". Experimental description: From "Materials and Methods" Female C57BL/6 mice (3-4 weeks old) were purchased from Slac Laboratory Animal Company (SLC Co, Ltd.)... Acute-Slice Preparation: Adult mice were deeply anesthetized...Coronal slices of the prefrontal cortex... Short hairpin (Sh)RNA targeting the mouse NRN1 gene and non-targeting control shRNA (shNC) sequences were designed and synthesized by Vigene Biosciences. Four sequences targeting NRN1-i.e., 5'-GCAAGTGTGATGCAGTCTTTAATCCAAGAGATT AAAGACTGCATCACACTTGTTTTTT-3', 5'-GCTGTTACACATACA GTAATATTCAAGAGATATTACTGTATGTGTAACAGCTTTTTT-3', 5'-GCAACATC CAAGGCAGCTTATTTCAAGAGAATAAGCTGCCTT GGATGTTGTTTTTT-3', and 5'-GCACATACAGTAATACCTGAATTT CAAGAGAATTCAGGTATTACTGTATGTGTTTTTT-3'-were constructed in one vector, and adeno-associated virus (AAV) serotype 9 (AAV9) (3.5 × 1011 particles per hemisphere).... Recombinant human neuritin was purchased from PeproTech. Insulin, U0126, nifedipine, NiCl2, mibefradil, cycloheximide, and actinomycin-D were purchased from Sigma. TTX and TTA-P2 were purchased....

Annotated activities:
1. activity of Nrn1 [PMID 28475719]
   part of: transport (occurs in synapse) [PMID 28475719]

2. activity of Nrn1 [PMID 28475719]
   part of: transport (occurs in synapse (occurs in glutamatergic synapse (part of cerebral cortex))) [PMID 28475719]

Gene products: Nrn1